Organism: Arabidopsis thaliana

Ligands in cell-cell communication lists:
1. ANN5 (Annexin D5): listed by PlantPhoneDB; from orthologs
2. ARF2-A (ADP-ribosylation factor 2-A): listed by PlantPhoneDB; from orthologs
3. ARFA1D: listed by PlantPhoneDB; from orthologs
4. AT1G13230: listed by PlantPhoneDB; from orthologs
5. AT1G23410: listed by PlantPhoneDB; from orthologs
6. AT2G36170: listed by PlantPhoneDB; from orthologs
7. ATGSTF13: listed by PlantPhoneDB; from orthologs
8. DRT100 (DNA damage-repair/toleration protein DRT100): listed by PlantPhoneDB; from orthologs
9. FLR1 (Leucine-rich repeat protein FLOR 1): listed by PlantPhoneDB; from orthologs
10. GP ALPHA 1: listed by PlantPhoneDB; from orthologs
11. GRP-3: listed by PlantPhoneDB; from IntAct; from BIOGRID
12. GSTF10 (Glutathione S-transferase F10): listed by PlantPhoneDB; from orthologs
13. GSTF11 (Glutathione S-transferase F11): listed by PlantPhoneDB; from orthologs
14. GSTF12 (Glutathione S-transferase F12): listed by PlantPhoneDB; from orthologs
15. GSTF14 (Glutathione S-transferase F14): listed by PlantPhoneDB; from orthologs
16. GSTF2 (Glutathione S-transferase F2): listed by PlantPhoneDB; from orthologs
17. GSTF3 (Glutathione S-transferase F3): listed by PlantPhoneDB; from orthologs
18. GSTF4 (Glutathione S-transferase F4): listed by PlantPhoneDB; from orthologs
19. GSTF5 (Glutathione S-transferase F5): listed by PlantPhoneDB; from orthologs
20. GSTF6 (Glutathione S-transferase F6): listed by PlantPhoneDB; from orthologs
21. GSTF7 (Glutathione S-transferase F7): listed by PlantPhoneDB; from orthologs
22. GSTF8 (Glutathione S-transferase F8, chloroplastic): listed by PlantPhoneDB; from orthologs
23. GSTF9 (Glutathione S-transferase F9): listed by PlantPhoneDB; from orthologs
24. HSP81-2: listed by PlantPhoneDB; from orthologs
25. HSP81-3: listed by PlantPhoneDB; from orthologs
26. HSP90.1: listed by PlantPhoneDB; from orthologs
27. Hsp81.4: listed by PlantPhoneDB; from orthologs
28. PGIP1 (Polygalacturonase inhibitor 1): listed by PlantPhoneDB; from orthologs
29. PGIP2 (Polygalacturonase inhibitor 2): listed by PlantPhoneDB; from orthologs
30. RLP16 (Putative receptor-like protein 16): listed by PlantPhoneDB; from orthologs
31. RLP2 (Receptor-like protein 2): listed by PlantPhoneDB; from orthologs
32. RLP29 (Receptor like protein 29): listed by PlantPhoneDB; from orthologs
33. RLP3 (Receptor-like protein 3): listed by PlantPhoneDB; from orthologs
34. RLP36 (Receptor-like protein 36): listed by PlantPhoneDB; from orthologs
35. RLP43 (Receptor-like protein 43): listed by PlantPhoneDB; from orthologs
36. SHD: listed by PlantPhoneDB; from orthologs
37. TMM (Protein TOO MANY MOUTHS): listed by PlantPhoneDB; from orthologs
38. UBQ1: listed by PlantPhoneDB; from orthologs
39. UBQ10 (Polyubiquitin 10): listed by PlantPhoneDB; from orthologs
40. UBQ11 (Polyubiquitin 11): listed by PlantPhoneDB; from orthologs
41. UBQ14 (Polyubiquitin 14): listed by PlantPhoneDB; from orthologs
42. UBQ3 (Polyubiquitin 3): listed by PlantPhoneDB; from orthologs
43. UBQ5: listed by PlantPhoneDB; from orthologs
44. UBQ6: listed by PlantPhoneDB; from orthologs
45. UBQ9 (Polyubiquitin 9): listed by PlantPhoneDB; from orthologs

Receptor: WAK5
Protein name: Wall-associated receptor kinase 5